Equation: (2R,3S)-beta-methylmalyl-CoA = 2-methylfumaryl-CoA + H2O
Participants:
- (2R,3S)-beta-methylmalyl-CoA [L-erythro-3-methylmalyl-CoA(5−)]: CHEBI:75634; formula C26H37N7O20P3S, charge -5; SMILES C[C@H](C(=O)SCCNC(=O)CCNC(=O)[C@H](O)C(C)(C)COP(=O)([O-])OP(=O)([O-])OC[C@H]1O[C@@H](n2cnc3c(N)ncnc32)[C@H](O)[C@@H]1OP(=O)([O-])[O-])[C@@H](O)C(=O)[O-]
- 2-methylfumaryl-CoA [mesaconyl-CoA(5−)]: CHEBI:75635; formula C26H35N7O19P3S, charge -5; SMILES C/C(=C\C(=O)[O-])C(=O)SCCNC(=O)CCNC(=O)[C@H](O)C(C)(C)COP(=O)([O-])OP(=O)([O-])OC[C@H]1O[C@@H](n2cnc3c(N)ncnc32)[C@H](O)[C@@H]1OP(=O)([O-])[O-]
- H2O [water]: CHEBI:15377; formula H2O, charge 0; SMILES O
Reaction SMILES (left to right): C[C@H](C(=O)SCCNC(=O)CCNC(=O)[C@H](O)C(C)(C)COP(=O)([O-])OP(=O)([O-])OC[C@H]1O[C@@H](N2C=NC3=C2N=CN=C3N)[C@H](O)[C@@H]1OP(=O)([O-])[O-])[C@@H](O)C(=O)[O-]>>C/C(=C\C(=O)[O-])C(=O)SCCNC(=O)CCNC(=O)[C@H](O)C(C)(C)COP(=O)([O-])OP(=O)([O-])OC[C@H]1O[C@@H](N2C=NC3=C2N=CN=C3N)[C@H](O)[C@@H]1OP(=O)([O-])[O-].[H]O[H]
Status: approved, chemically balanced.

Enzymes curated in Swiss-Prot (4 proteins, 4 organisms):
- Cereibacter sphaeroides (strain ATCC 17023 / DSM 158 / JCM 6121 / CCUG 31486 / LMG 2827 / NBRC 12203 / NCIMB 8253 / ATH 2.4.1.) (Rhodobacter sphaeroides): mch (Q3IZ78; experimental; PMID:18065535)
- Chloroflexus aurantiacus (strain ATCC 29366 / DSM 635 / J-10-fl): mch (A9WC34; experimental; PMID:18065535)
- Haloarcula hispanica (strain ATCC 33960 / DSM 4426 / JCM 8911 / NBRC 102182 / NCIMB 2187 / VKM B-1755): mch (G0HQ35; physiological direction right-to-left; experimental; PMID:28932214)
- Haloarcula marismortui (strain ATCC 43049 / DSM 3752 / JCM 8966 / VKM B-1809) (Halobacterium marismortui): mch (Q5V464; physiological direction right-to-left; curator inference; PMID:21252347)

Literature: PMID:18065535

Enzyme classification: EC 4.2.1.148, 2-methylfumaryl-CoA hydratase
Cross-references: KEGG R05076; MetaCyc RXN-8960
Rhea entry RHEA:38263.
